Complex: MGAT4B-SLC35A3 complex
Species: Homo sapiens
Database: CORUM
Synonyms: MGAT4B-NGT complex
Functions: Golgi membrane; UDP-N-acetylglucosamine transmembrane transport
Cell line: HEK293T cells
Purification: fluorescence polarization spectroscopy; fluorescent resonance energy transfer
Reference: PMID 25944901

Subunits (2):
- MGAT4B (alpha-1,3-mannosyl-glycoprotein 4-beta-N-acetylglucosaminyltransferase B): Alpha-1,3-mannosyl-glycoprotein 4-beta-N-acetylglucosaminyltransferase B
- SLC35A3 (solute carrier family 35 member A3): UDP-N-acetylglucosamine transporter
